MNXR162817: Triacylglycerol acylhydrolase (20:5(5Z,8Z,11Z,14Z,17Z)/20:5(5Z,8Z,11Z,14Z,17Z)/16:3(6Z,9Z,12Z))

Reaction: 1,2-Diacyl-sn-glycerol(20:5(5Z,8Z,11Z,14Z,17Z)/20:5(5Z,8Z,11Z,14Z,17Z)) + (6Z,9Z,12Z)-hexadecatrienoate (C16:3) = Triacylglycerol (20:5(5Z,8Z,11Z,14Z,17Z)/20:5(5Z,8Z,11Z,14Z,17Z)/16:3(6Z,9Z,12Z)) + H2O
Not balanced or not checked.
Compounds:
- 1,2-Diacyl-sn-glycerol(20:5(5Z,8Z,11Z,14Z,17Z)/20:5(5Z,8Z,11Z,14Z,17Z)) (MNXM1091561; biggM:12dgr205n3)
- (6Z,9Z,12Z)-hexadecatrienoate (C16:3) (MNXM1093122; biggM:hd6912ea)
- Triacylglycerol (20:5(5Z,8Z,11Z,14Z,17Z)/20:5(5Z,8Z,11Z,14Z,17Z)/16:3(6Z,9Z,12Z)) (MNXM1094227; biggM:tag205n3205n3163n4)
- H2O (WATER; mnx:WATER), H2O, charge 0, SMILES [H]O[H]

The same reaction in each source database:
- BiGG TAGAH_EPA_EPA_HDTE_c (Triacylglycerol acylhydrolase (20:5(5Z,8Z,11Z,14Z,17Z)/20:5(5Z,8Z,11Z,14Z,17Z)/16:3(6Z,9Z,12Z))): H+ + (6Z,9Z,12Z)-hexadecatrienoate (C16:3) + 1,2-Diacyl-sn-glycerol(20:5(5Z,8Z,11Z,14Z,17Z)/20:5(5Z,8Z,11Z,14Z,17Z)) = H2O H2O + Triacylglycerol (20:5(5Z,8Z,11Z,14Z,17Z)/20:5(5Z,8Z,11Z,14Z,17Z)/16:3(6Z,9Z,12Z))
